Pathway figure: Hypothetical model for H
Paper: Novel Functions for Glycosyltransferases Jhp0562 and GalT in Lewis Antigen Synthesis and Variation in Helicobacter pylori. Mary Ann Pohl, et al. Infect Immun. 2012 Apr;80(4):1593-1605. PMC3318430, F7
Text mining of the figure suggests these Homo sapiens genes: GALT

Caption: Hypothetical model for H. pylori Le antigen synthesis, based on galT and jhp0562 mutagenesis studies. In this model of Le antigen synthesis, we propose that the glycosyltransferases GalT and Jhp0562 contribute to both type 1 and type 2 antigen production, while the glycosyltransferase encoded by β-(1,3)galT is essential only for type 1 antigen production. galT is responsible for synthesis of N-acetyl-lactosamine, which is the precursor for type 2 antigens. As reported previously (), some type 2 chains can be capped with a type 1 antigen, and thus galT also is essential for the expression of type 1 antigens in these instances. Jhp0562 has two functions: it acts as a reservoir for recombination with β-(1,3)galT (type 1 pathway), and in those strains in which it is present, it is an essential gene in type 2 Le antigen synthesis. The fact that wild-type H. pylori strains without jhp0562 are able to produce type 2 antigens but not type 1 antigens indicates that galT in those strains is sufficient for the type 2 pathway ().
